Published model iCB925: Teichoic acid biosynthesis
Organism: an organism that the file does not name
2 reactions and 2 genes.
The model file names no subsystems; reactions are grouped by the subsystem or pathway that their identifiers have in BiGG, VMH, KEGG or MetaCyc, so a group may be only a fragment of its pathway.

1. Glycerol-3-phosphate cytidylyltransferase, EC 2.7.7.39
   ctp + glyc3p + h → cdpglyc + ppi  (cytoplasm)
   Genes: Cbei_4338

2. Trans-hexaprenyltranstransferase, EC 2.5.1.-
   hexdp + ipdp → hepdp + ppi  (cytoplasm)
   Genes: Cbei_2455